protein N-glycosylation (eukaryotic, high mannose)

Organism: Arabidopsis thaliana
Source: AraCyc 15.0

Identifier: MANNOSYL-CHITO-DOLICHOL-BIOSYNTHESIS
Synonyms: dolichyl-diphosphooligosaccharide biosynthesis and attachment; eukaryotic N-linked glycosylation; mannosyl-chito-dolichol biosynthesis; N-linked glycosylation
Pathway class: Protein Glycosylation; Oligosaccharide Biosynthesis
Linked pathways: UDP-N-acetyl-α-D-glucosamine -> UDP-N-acetyl-D-glucosamine biosynthesis II
Evidence: experimental
References: PMID 15336563

Summary:
General Information:

Eukaryotes synthesize asparagine-linked glycans using the lipid-linked precursor, dolichyl-diphosphooligosaccharide. Animals, plants, most fungi, Dictyostelium discoideum (slime mold), and Euglena gracilis use this tetradecasaccharide (14-sugar) precursor, although other protists glycosylate the precursor differently [PMID 15665075, 6088086]. The pathway for N-glycosylation is highly conserved. There is sequence similarity between some of the eukaryotic glycosyltransferases and bacterial transferases involved in murein and lipopolysaccharide biosynthesis. In addition, an N-linked protein glycosylation pathway similar to eukaryotes is found in the archaea (reviewed in [PMID 9878760]). The biosynthetic pathway for this lipid-linked precursor begins with the phosphorylation of dolichol, followed by stepwise addition of sugar residues to form the product dolichyl-diphosphooligosaccharide. This pathway is of particular interest in humans, because defects in the glycosyltransferases involved lead to congenital disorders of glycosylation. The genetic analysis of this pathway in a model organism, the budding yeast Saccharomyces cerevisiae, has helped to elucidate the molecular basis of these disorders (reviewed in [PMID 11306275]). Note that in plants, little information is known concerning the biosynthesis of dolichols [PMID 15336563].

Dolichyl phosphate is the essential carrier lipid for glycosyl residues. Each of the glycosyl residues is added by a specific glycosyltransferase, although not all have been defined [PMID 10517826]. Reactions in this pathway without defined or putative enzymes are indicated as hypothetical. The substrate specificity of these enzymes results in a highly ordered assembly of glycosyl residues [PMID 10336995].

Very little information regarding this pathway is available for the species Arabidopsis thaliana.

Steps:
1. a dolichyl phosphate + UDP-N-acetyl-α-D-glucosamine => N-acetyl-α-D-glucosaminyl-diphosphodolichol + UMP (EC 2.7.8.15; 2.7.8.15-RXN)
   enzyme: UDP-N-acetylglucosamine-dolichyl-phosphate N-acetylglucosaminephosphotransferase, encoded by AT3G57220.1; evidence: computational
   enzyme: UDP-N-acetylglucosamine:dolichyl-phosphate N-acetylglucosaminephosphotransferase, encoded by AT2G41490.1; evidence: experimental, PMID 10517826
2. N-acetyl-α-D-glucosaminyl-diphosphodolichol + UDP-N-acetyl-α-D-glucosamine => N-acetyl-β-D-glucosaminyl-(1→4)-N-acetyl-α-D-glucosaminyl-diphosphodolichol + H+ + UDP (EC 2.4.1.141; 2.4.1.141-RXN)
   enzyme: N-acetylglucosaminyldiphosphodolichol N-acetylglucosaminyltransferase, encoded by AT4G16710.1; evidence: computational
3. N-acetyl-β-D-glucosaminyl-(1→4)-N-acetyl-α-D-glucosaminyl-diphosphodolichol + GDP-α-D-mannose => β-D-Man-(1→4)-β-D-GlcNAc-(1→4)-α-D-GlcNAc-diphosphodolichol + H+ + GDP (EC 2.4.1.142; 2.4.1.142-RXN)
   enzyme: chitobiosyldiphosphodolichol β-mannosyltransferase, encoded by AT1G16570.2; evidence: computational
4. β-D-Man-(1→4)-β-D-GlcNAc-(1→4)-α-D-GlcNAc-diphosphodolichol + GDP-α-D-mannose => α-D-Man-(1→3)-β-D-Man-(1→4)-β-D-GlcNAc-(1→4)-α-D-GlcNAc-diphosphodolichol + H+ + GDP (EC 2.4.1.132; RXN-5462)
   enzyme: GDP-Man:Man1GlcNAc2-PP-Dol α-1,3-mannosyltransferase, encoded by AT1G78800.1, AT1G19710.1; evidence: computational
5. α-D-Man-(1→3)-β-D-Man-(1→4)-β-D-GlcNAc-(1→4)-α-D-GlcNAc-diphosphodolichol + GDP-α-D-mannose => α-D-Man-(1→3)-[α-D-Man-(1→6)]-α-D-Man-(1→4)-β-D-GlcNAc-(1→4)-α-D-GlcNAc-diphosphodolichol + H+ + GDP (EC 2.4.1.257; RXN-5463)
   enzyme: GDP-Man:Man2GlcNAc2-PP-Dol α-1,6-mannosyltransferase, encoded by AT1G19710.1, AT1G78800.1; evidence: computational
6. α-D-Man-(1→3)-[α-D-Man-(1→6)]-α-D-Man-(1→4)-β-D-GlcNAc-(1→4)-α-D-GlcNAc-diphosphodolichol + 2 GDP-α-D-mannose => α-D-Man-(1→2)-α-D-Man-(1→2)-α-D-Man-(1→3)-[α-D-Man-(1→6)]-β-D-Man-(1→4)-β-D-GlcNAc-(1→4)-α-D-GlcNAc-diphosphodolichol + 2 GDP + 2 H+ (EC 2.4.1.131; RXN-5464)
   enzyme: GDP-Man:Man3GlcNAc2-PP-Dol α-1,2-mannosyltransferase, encoded by AT2G40190.1; evidence: computational
7. α-D-Man-(1→2)-α-D-Man-(1→2)-α-D-Man-(1→3)-[α-D-Man-(1→6)]-β-D-Man-(1→4)-β-D-GlcNAc-(1→4)-α-D-GlcNAc-diphosphodolichol [in] => α-D-Man-(1→2)-α-D-Man-(1→2)-α-D-Man-(1→3)-[α-D-Man-(1→6)]-β-D-Man-(1→4)-β-D-GlcNAc-(1→4)-α-D-GlcNAc-diphosphodolichol [out] (RXN-16592)
   no enzyme is linked to this step in the database
8. a dolichyl phosphate + GDP-α-D-mannose => a dolichyl β-D-mannosyl phosphate + GDP (EC 2.4.1.83; 2.4.1.83-RXN)
   enzyme: dolichyl-phosphate β-D-mannosyltransferase, encoded by AT1G74340.1, AT1G20575.1, AT1G48140.1; evidence: computational
   enzyme: dolichol phosphate mannose synthase, encoded by DPMS3 (AT1G48140) + DPMS2 (AT1G74340) + AT1G20575.1; evidence: experimental, PMID 21558543
9. a dolichyl β-D-mannosyl phosphate [in] => a dolichyl β-D-mannosyl phosphate [out] (RXN-16594)
   no enzyme is linked to this step in the database
10. α-D-Man-(1→2)-α-D-Man-(1→2)-α-D-Man-(1→3)-[α-D-Man-(1→6)]-β-D-Man-(1→4)-β-D-GlcNAc-(1→4)-α-D-GlcNAc-diphosphodolichol + a dolichyl β-D-mannosyl phosphate => α-D-Man-(1→2)-α-D-Man-(1→2)-α-D-Man-(1→3)-[α-D-Man-(1→3)-α-D-Man-(1→6)]-β-D-Man-(1→4)-β-D-GlcNAc-(1→4)-α-D-GlcNAc-diphosphodolichol + a dolichyl phosphate + H+ (EC 2.4.1.258; RXN-5466)
   enzyme: dolichyl-P-Man:Man5GlcNAc2-PP-dolichol α-1,3-mannosyltransferase, encoded by AT2G47760.5; evidence: computational
   follows step 7
11. α-D-Man-(1→2)-α-D-Man-(1→2)-α-D-Man-(1→3)-[α-D-Man-(1→3)-α-D-Man-(1→6)]-β-D-Man-(1→4)-β-D-GlcNAc-(1→4)-α-D-GlcNAc-diphosphodolichol + a dolichyl β-D-mannosyl phosphate => α-D-Man-(1→2)-α-D-Man-(1→2)-α-D-Man-(1→3)-[α-D-Man-(1→2)-α-D-Man-(1→3)-α-D-Man-(1→6)]-β-D-Man-(1→4)-β-D-GlcNAc-(1→4)-α-D-GlcNAc-diphosphodolichol + a dolichyl phosphate + H+ (EC 2.4.1.259; RXN-5467)
   enzyme: Dol-P-Man:Man6GlcNAc2-PP-Dol α-1,2-mannosyltransferase, encoded by AT5G14850.1, AT1G16900.1; evidence: computational
12. α-D-Man-(1→2)-α-D-Man-(1→2)-α-D-Man-(1→3)-[α-D-Man-(1→2)-α-D-Man-(1→3)-α-D-Man-(1→6)]-β-D-Man-(1→4)-β-D-GlcNAc-(1→4)-α-D-GlcNAc-diphosphodolichol + a dolichyl β-D-mannosyl phosphate => α-D-Man-a-(1→2)-α-D-Man-(1→2)-α-D-Man-(1→3)-[α-D-Man-(1→2)-α-D-Man-(1→3)-[α-D-Man-(1→6)]-α-D-Man-(1→6)]-β-D-Man-(1→4)-β-D-GlcNAc-(1→4)-α-D-GlcNAc-diphosphodolichol + a dolichyl phosphate + H+ (EC 2.4.1.260; RXN-5468)
   enzyme: Dol-P-Man:Man7GlcNAc2-PP-Dol α-1,6-mannosyltransferase, encoded by AT1G02145.3; evidence: computational
13. α-D-Man-a-(1→2)-α-D-Man-(1→2)-α-D-Man-(1→3)-[α-D-Man-(1→2)-α-D-Man-(1→3)-[α-D-Man-(1→6)]-α-D-Man-(1→6)]-β-D-Man-(1→4)-β-D-GlcNAc-(1→4)-α-D-GlcNAc-diphosphodolichol + a dolichyl β-D-mannosyl phosphate => α-D-Man-(1→2)-α-D-Man-(1→2)-α-D-Man-(1→3)-[α-D-Man-(1→2)-α-D-Man-(1→3)-[α-D-Man-(1→2)-α-D-Man-(1→6)]-α-D-Man-(1→6)]-β-D-Man-(1→4)-β-D-GlcNAc-(1→4)-α-D-GlcNAc-diphosphodolichol + a dolichyl phosphate + H+ (EC 2.4.1.261; RXN-5469)
   enzyme: Dol-P-Man:Man8GlcNAc2-PP-Dol α-1,2-mannosyltransferase, encoded by AT5G14850.1, AT1G16900.1; evidence: computational
14. a dolichyl phosphate + UDP-α-D-glucose => a dolichyl β-D-glucosyl phosphate + UDP (EC 2.4.1.117; 2.4.1.117-RXN)
   enzyme: dolichyl-phosphate β-glucosyltransferase, encoded by AT2G39630.1; evidence: computational
15. a dolichyl β-D-glucosyl phosphate [in] => a dolichyl β-D-glucosyl phosphate [out] (RXN-16593)
   no enzyme is linked to this step in the database
16. α-D-Man-(1→2)-α-D-Man-(1→2)-α-D-Man-(1→3)-[α-D-Man-(1→2)-α-D-Man-(1→3)-[α-D-Man-(1→2)-α-D-Man-(1→6)]-α-D-Man-(1→6)]-β-D-Man-(1→4)-β-D-GlcNAc-(1→4)-α-D-GlcNAc-diphosphodolichol + a dolichyl β-D-glucosyl phosphate => α-D-Glc-(1→3)-α-D-Man-(1→2)-α-D-Man-(1→2)-α-D-Man-(1→3)-[α-D-Man-(1→2)-α-D-Man-(1→3)-[α-D-Man-(1→2)-α-D-Man-(1→6)]-α-D-Man-(1→6)]-β-D-Man-(1→4)-β-D-GlcNAc-(1→4)-α-D-GlcNAc-diphosphodolichol + a dolichyl phosphate + H+ (EC 2.4.1.267; RXN-5470)
   enzyme: Dol-P-Glc:Man9GlcNAc2-PP-Dol α-1,3-glucosyltransferase, encoded by AT5G38460.1; evidence: computational
   follows step 13
17. α-D-Glc-(1→3)-α-D-Man-(1→2)-α-D-Man-(1→2)-α-D-Man-(1→3)-[α-D-Man-(1→2)-α-D-Man-(1→3)-[α-D-Man-(1→2)-α-D-Man-(1→6)]-α-D-Man-(1→6)]-β-D-Man-(1→4)-β-D-GlcNAc-(1→4)-α-D-GlcNAc-diphosphodolichol + a dolichyl β-D-glucosyl phosphate => α-D-Glc-(1→3)-α-D-Glc-(1→3)-α-D-Man-(1→2)-α-D-Man-(1→2)-α-D-Man-(1→3)-[α-D-Man-(1→2)-α-D-Man-(1→3)-[α-D-Man-(1→2)-α-D-Man-(1→6)]-α-D-Man-(1→6)]-β-D-Man-(1→4)-β-D-GlcNAc-(1→4)-α-D-GlcNAc-diphosphodolichol + a dolichyl phosphate + H+ (EC 2.4.1.265; RXN-5471)
   enzyme: Dol-P-Glc:Glc1Man9GlcNAc2-PP-Dol α-1,3-glucosyltransferase, encoded by AT2G44660.1; evidence: computational
18. α-D-Glc-(1→3)-α-D-Glc-(1→3)-α-D-Man-(1→2)-α-D-Man-(1→2)-α-D-Man-(1→3)-[α-D-Man-(1→2)-α-D-Man-(1→3)-[α-D-Man-(1→2)-α-D-Man-(1→6)]-α-D-Man-(1→6)]-β-D-Man-(1→4)-β-D-GlcNAc-(1→4)-α-D-GlcNAc-diphosphodolichol + a dolichyl β-D-glucosyl phosphate => α-D-Glc-(1→2)-α-D-Glc-(1→3)-α-D-Glc-(1→3)-α-D-Man-(1→2)-α-D-Man-(1→2)-α-D-Man-(1→3)-[α-D-Man-(1→2)-α-D-Man-(1→3)-[α-D-Man-(1→2)-α-D-Man-(1→6)]-α-D-Man-(1→6)]-β-D-Man-(1→4)-β-D-GlcNAc-(1→4)-α-D-GlcNAc-diphosphodolichol + a dolichyl phosphate + H+ (EC 2.4.1.256; RXN-5472)
   enzyme: Dol-P-Glc:Glc2Man9GlcNAc2-PP-Dol α-1,2-glucosyltransferase, encoded by AT5G02410.1; evidence: computational

Genes (18): AT3G57220, GPT, AT4G16710, AT1G16570, AT1G78800, AT1G19710, LEW3, DPMS2, DPMS1, DPMS3, ALG3, AT5G14850, EBS3, ALG12, AT2G39630, AT5G38460, AT2G44660, ALG10
